A lipid-related gene of Caenorhabditis elegans (LIPID MAPS Proteome Database).

Function: May be involved in N-linked oligosaccharide assembly. {ECO:0000250}.
Similarity: Belongs to the RFT1 family. {ECO:0000305}.
Subcellular Location: Membrane {ECO:0000305}; Multi-pass membrane protein {ECO:0000305}.
Reactome pathways: Asparagine N-linked glycosylation; Biosynthesis of the N-glycan precursor (dolichol lipid-linked oligosaccharide, LLO) and transfer to a nascent protein; Metabolism of proteins; Post-translational protein modification
GO function: lipid transporter activity (IEA)
GO component: integral component of membrane (IEA)
Domains: RFT1

The entry described above is ZK180.3, Protein ZK180.3 (Caenorhabditis elegans).